Text mining of the figure suggests these Homo sapiens genes: TLR4, SYNPO, TRPC6, FYN, VTN

Caption: A schematic cross-section of a podocyte foot process with the corresponding cell body, the glomerular basement membrane, and the glomerular endothelium is shown. Pathways involved in podocyte injury that may be drug-targeted are depicted in different colors. Sustaining nephrin expression and phosphorylation (yellow) might contribute to both antiapoptotic signaling and actin polymerization. The B7-1 pathway (light blue) may be targeted by (1) toll-like receptor-4 antagonists or (2) blocking the binding of B7-1 to slit diaphragm structure proteins. Urokinase plasminogen-activator receptor (uPAR)-induced podocyte motility (violet) could be inhibited by (1) interfering with binding of uPAR to αvβ3 integrin, (2) inhibiting β3 integrin activation, or (3) inhibiting binding of αvβ3 integrin to vitronectin. The notch pathway (dark blue) can be targeted by (1) interfering with its upstream activation by blocking the TGF-β1 effect, (2) inhibiting γ-secretase, which is required for proteolytic receptor activation, or (3) interfering with target gene transcription. TRPC6 channels (red) may be targeted by (1) channel blockers or (2) inhibiting their expression. The CatL pathway (green) could be targeted by (1) specifically inhibiting CatL expression or activity, (2) shifting the equilibrium of synaptopodin toward the phosphorylated form by inhibiting calcineurin-mediated dephosphorylation or enhancing PKA or CAMKII-mediated phosphorylation, (3) protecting synaptopodin and dynamin by compounds that bind to the CatL cleavage site, or (4) delivering cleavage-resistant synaptopodin or dynamin mutants.
Paper: Toward the development of podocyte-specific drugs. Jochen Reiser, et al. Kidney Int. ;77(8):662-668. PMC4089392, F1
Pathway figure: Toward the development of podocyte-specific drugs
